ZDB-PUB-191022-10 si: dkey-22o12.2 zgc:162707
GO-CAM causal activity model. Organism: Danio rerio.

Activities:
1. activity of si:dkey-22o12.2 [genetic interaction: PMID 31623237]
   is causally upstream of or within circadian behavior [genetic interaction: PMID 31623237]
2. activity of si:dkey-22o12.2 [genetic interaction: PMID 31623237]
   is causally upstream of or within nervous system development [genetic interaction: PMID 31623237]
3. activity of zgc:162707 [genetic interaction: PMID 31623237]
   is causally upstream of or within circadian behavior [genetic interaction: PMID 31623237]
4. activity of zgc:162707 [genetic interaction: PMID 31623237]
   is causally upstream of or within nervous system development [genetic interaction: PMID 31623237]

Gene products: si:dkey-22o12.2, zgc:162707